Relations of Homo sapiens TNFRSF8 in Comparative Toxicogenomics Database, through Pathway Commons
This database curates links between chemicals and genes. Its gene-to-gene pairs are inferred by rule, often only because both genes are linked to the same chemical, so the cited papers may not show a direct effect.

TNFRSF8 changes the state of MMP2 [PMID 29984229].
TNFRSF8 has its expression controlled by FOXO3; NOG [PMID 27188386].
TNFRSF8 has its state changed by CXCL8 [PMID 25435355, 28238931]; HSPA1A [PMID 25435355, 31730894].
TNFRSF8 is affected by (+)-catechin [PMID 15465739, 21882252]; 2,3,7,8-tetrachlorodibenzodioxine [PMID 11007951, 14718646, 15310856, 18684927]; 4,4'-sulfonyldiphenol [PMID 31601247]; 4-(N-nitrosomethylamino)-1-(3-pyridyl)butan-1-one [PMID 21882252]; Arsenic [PMID 19962721]; Arsenic Trioxide [PMID 22521957]; FR900359 [PMID 37730182]; all-trans-retinoic acid [PMID 12441127]; aphidicolin [PMID 12441127]; aripiprazole [PMID 31476115]; arsenite(3-) [PMID 23974009]; benzene-1,2,4-triol [PMID 24530881]; benzo[a]pyrene [PMID 21882252, 25435355, 27901495]; bis(2-ethylhexyl) phthalate [PMID 31163220]; cadmium dichloride [PMID 12160620, 15501611]; calcitriol [PMID 12441127]; cisplatin [PMID 20705681]; cycloheximide [PMID 11007951]; dorsomorphin [PMID 27188386]; entinostat [PMID 26272509, 27188386]; ethanol [PMID 26470730]; ethyl methanesulfonate [PMID 23649840]; methyl methanesulfonate [PMID 23649840]; mono(2-ethylhexyl) phthalate [PMID 36695872]; ozone [PMID 31476115].
TNFRSF8 is affected by paclitaxel [PMID 20705681]; paracetamol [PMID 22230336]; phorbol 13-acetate 12-myristate [PMID 9933429]; quinidine [PMID 12441127]; silver molecular entity [PMID 30096344]; trichloroethene [PMID 20530238]; valproic acid [PMID 25979313, 29154799].